Target: BLOC1S2
Organism: Homo sapiens
Identifier: Q6QNY1
Protein name: Biogenesis of lysosome-related organelles complex 1 subunit 2

Regulation collected from pathway and interaction resources:
- AR (Androgen receptor) regulates transcription of BLOC1S2 [HTRIdb; PMID 20610535]
- Binding partners, no direction known: BLOC1S1 [HINT, HPRD, IntAct, Lit-BM-17, SPIKE; PMID 15102850, 22203680, 33961781, 17145710]; BLOC1S3 [HPRD, Lit-BM-17, SPIKE; PMID 15102850, 17145710]; BLOC1S4 [HPRD, SPIKE; PMID 15102850, 17145710]; BLOC1S5 [HINT, HPRD, IntAct, Lit-BM-17, SPIKE; PMID 15102850, 33961781, 17145710]; BLOC1S6 [HINT, HPRD, SPIKE; PMID 15102850, 22203680, 33961781, 17145710]; DTNBP1 [HINT, SPIKE; PMID 15102850, 22203680, 33961781, 17145710]; IFT57 [Lit-BM-17, SPIKE; PMID 18188704]; SNAPIN [HINT, HPRD, HuRI, IntAct, Lit-BM-17, SPIKE; PMID 15102850, 22203680, 23414517, 32296183, 17145710]; TRIML2 [HINT, IntAct; PMID 33961781, 32296183]; WASHC3 [HINT, HuRI, IntAct; PMID 33961781, 32296183]

Intercellular roles and location: intracellular